XMP biosynthesis via salvage pathway in Brucella suis biovar 1 (strain 1330)

Class: Purine metabolism

Sub-pathway: XMP from xanthine
Step 1 of 1: Xanthine-guanine phosphoribosyltransferase, gene gpt (BR1046), UniProt Q8G0P3, EC 2.4.2.-, 2.4.2.22
  guanine + 5-phospho-alpha-D-ribose 1-diphosphate => GMP + diphosphate [RHEA:25424]
  xanthine + 5-phospho-alpha-D-ribose 1-diphosphate => XMP + diphosphate [RHEA:10800]
  hypoxanthine + 5-phospho-alpha-D-ribose 1-diphosphate => IMP + diphosphate [RHEA:17973]
  Cofactors: Mg(2+)
  Location: Cell inner membrane; Peripheral membrane protein
  Function: Purine salvage pathway enzyme that catalyzes the transfer of the ribosyl-5-phosphate group from 5-phospho-alpha-D-ribose 1-diphosphate (PRPP) to the N9 position of the 6-oxopurines guanine and xanthine to form the corresponding ribonucleotides GMP (guanosine 5'-monophosphate) and XMP (xanthosine 5'-monophosphate), with the release of PPi. To a lesser extent, also acts on hypoxanthine.
  Evidence for the pathway: by sequence model
